Kinetic measurements of one enzymatic reaction
Mus musculus: enzyme, Afp (P02772). Source: Mouse alpha 1-fetoprotein and albumin. A comparison of their binding properties with estrogen and fatty acid ligands (PMID 6169710).
  - forward direction; tissue fetal serum

Reaction: Estradiol-17beta + Alpha-1-fetoprotein <-> 17beta-Estradiol-alpha-1-fetoprotein complex (SABIO-RK)